Operon: tyrP
Organism: Escherichia coli K-12 MG1655
Source: RegulonDB 14.5
Location: 1989681-1990892, forward strand
Promoter sequences: the transcription start is the capital letter

Genes in order:
1. tyrP (b1907): tyrosine:H+ symporter

Transcription units:
- tyrP, from promoter tyrPp2, start -179 from tyrP, sequence ctgattcaatcatcatatttaacacttcatgaccgtgaatagagtccatcgtccctcctcAaaaaaagcctagcgtagcga. Strong evidence, PMID 3525516.
- tyrP, from promoter tyrPp1 (sigma70), start -36 from tyrP, sequence ttacaccatatgtaacgtcggtttgacgaagcagccgttatgccttaacctgcgccgcagAtatcactcataaagatcgtc; activated by TyrR-L-phenylalanine; repressed by HU, IHF, TyrR-L-tyrosine, TyrR. Strong evidence, PMID 7798138, 15049824, 34767760.
